Phosphatidylethanolamine biosynthesis in Brucella suis biovar 1 (strain 1330)

Class: Phospholipid metabolism

Sub-pathway: phosphatidylethanolamine from CDP-diacylglycerol
Step 2 of 2: Phosphatidylserine decarboxylase proenzyme, gene psd (BR0443), UniProt Q8G285, EC 4.1.1.65
  a 1,2-diacyl-sn-glycero-3-phospho-L-serine + H(+) = a 1,2-diacyl-sn-glycero-3-phosphoethanolamine + CO2 [RHEA:20828]
  Cofactors: pyruvate
  Location: Cell membrane; Peripheral membrane protein
  Function: Catalyzes the formation of phosphatidylethanolamine (PtdEtn) from phosphatidylserine (PtdSer).
  Evidence for the pathway: by sequence model
